MNXR153018: L-arginine:tRNA(Arg) ligase (AMP-forming)

Reaction: diphosphate (MNXM11) + AMP (MNXM728294) + L-Arginyl-tRNA(Arg) (MNXM741228) = ATP (MNXM3) + L-arginine (MNXM739527) + a tRNAArg (MNXM90751)
Not balanced or not checked.
EC numbers: 6.1.1.19 (arginine--tRNA ligase)

The same reaction in each source database:
- KEGG R03646 (L-arginine:tRNA(Arg) ligase (AMP-forming)): ATP + L-Arginine + tRNA(Arg) <=> AMP + Diphosphate + L-Arginyl-tRNA(Arg)
